calcitonin gene-related peptide (8-37)
Mus musculus, Comparative Toxicogenomics Database, MeSH C058636

Calcitonin gene-related peptide (8-37) results in decreased expression of protein:
- Pecam1, Vegfa (PMID 18430544)

Interactions in context:
- TRPV1 protein affects the susceptibility to [Phenylephrine co-treated with calcitonin gene-related peptide (8-37)] (PMID 17082722)
